Schematic pathway for mcl-PHA biosynthesis consisting of odd-chain and even-chain monomers
Engineering the pathway in Escherichia coli for the synthesis of medium-chain-length polyhydroxyalkanoates consisting of both even- and odd-chain monomers. Qianqian Zhuang, et al. Microb Cell Fact. 2019;18:135. PMC6693092, F1

Schematic pathway for mcl-PHA biosynthesis consisting of odd-chain and even-chain monomers. Genes overexpressed or deleted and metabolic intermediates in the recombinant E. coli are marked. After every cycle, two carbons were added to the initial acyl-CoA thioester (indicated as Cn + 2) was generated. Dashed lines indicate multiple steps. Dashed lines without arrowheads connect acyl-CoA intermediates of different chain length. Genes in bold were expressed to obtain mcl-PHAs from the reversed β-oxidation cycle. Marked genes: ptsG, glucose-specific PTS permease, IIBC component; poxB: pyruvate oxidase; pflB: pyruvate formate-lyase; yqeF, thiolase; fadB, hydroxyacyl-CoA dehydrogenase/enoyl-CoA hydratase; ter, trans-2-enoyl-CoA reductase from T. denticola; phaJ1Pa, (R)-specific enoyl-CoA hydratase from P. aeruginosa PAO1; phaC2Pa, polyhydroxyalkanoic acid synthase from P. aeruginosa PAO1; tesB/yciA, thioesterase; prpP, propionate permease; acs, acetyl-CoA synthase; prpE, propionyl-CoA synthase; pct, propionate-CoA transferase. The left yellow dotted box indicates the even-chain precursor (acetyl-CoA) supply module. Purple arrows indicate the odd-chain precursor (propionyl-CoA) supply module in the right yellow dotted box. Blue arrows indicate the reversed β-oxidation cycle module
